WDR44
Organism: Homo sapiens
Identifier: Q5JSH3
Protein name: WD repeat-containing protein 44

Regulation collected from pathway and interaction resources:
- ATM (Serine-protein kinase ATM) acts on WDR44 [SPIKE; PMID 17525332]
- AR (Androgen receptor) regulates transcription of WDR44 [HTRIdb; PMID 20610535]
- FOXP3 (Forkhead box protein P3) regulates transcription of WDR44 [HTRIdb; PMID 20554955]
- Binding partners, no direction known: GRB2 [HINT, Lit-BM-17, SPIKE; PMID 21706016, 20936779]; RAB11A [HINT, HPRD, SPIKE; PMID 26496610, 33961781, 35271311, 10077598, 10464283, 16189514]; SEC13 [HPRD, SPIKE; PMID 10747849, 16189514]; VAPA [ELM, HINT; PMID 24885147, 33961781, 35271311]; VAPB [ELM, HINT; PMID 24885147, 33961781, 35271311]

Intercellular roles and location: intracellular